cyhalothrin (part 3 of 4)
Rattus norvegicus, Comparative Toxicogenomics Database, MeSH C037304

- [cypermethrin co-treated with decamethrin co-treated with fenvalerate co-treated with cyhalothrin co-treated with Allethrins] results in decreased expression of PIP5K1A protein (PMID 34896426)
- [cypermethrin co-treated with decamethrin co-treated with fenvalerate co-treated with cyhalothrin co-treated with Allethrins] results in decreased expression of PLCB2 protein (PMID 34896426)
- [cypermethrin co-treated with decamethrin co-treated with fenvalerate co-treated with cyhalothrin co-treated with Allethrins] results in decreased expression of PLD1 protein (PMID 34896426)
- [cypermethrin co-treated with decamethrin co-treated with fenvalerate co-treated with cyhalothrin co-treated with Allethrins] results in decreased expression of PLK3 protein (PMID 34896426)
- [cypermethrin co-treated with decamethrin co-treated with fenvalerate co-treated with cyhalothrin co-treated with Allethrins] results in decreased expression of PLOD3 protein (PMID 34896426)
- [cypermethrin co-treated with decamethrin co-treated with fenvalerate co-treated with cyhalothrin co-treated with Allethrins] results in decreased expression of PNLIP protein (PMID 34896426)
- [cypermethrin co-treated with decamethrin co-treated with fenvalerate co-treated with cyhalothrin co-treated with Allethrins] results in decreased expression of PPFIA4 protein (PMID 34896426)
- [cypermethrin co-treated with decamethrin co-treated with fenvalerate co-treated with cyhalothrin co-treated with Allethrins] affects the expression of PPIG protein (PMID 34896426)
- [cypermethrin co-treated with decamethrin co-treated with fenvalerate co-treated with cyhalothrin co-treated with Allethrins] affects the expression of PRKAR1B protein (PMID 34896426)
- [cypermethrin co-treated with decamethrin co-treated with fenvalerate co-treated with cyhalothrin co-treated with Allethrins] affects the expression of PRL protein (PMID 34896426)
- [Allethrins co-treated with cyhalothrin co-treated with cypermethrin co-treated with decamethrin co-treated with fenvalerate] results in decreased expression of PRM1 mRNA (PMID 33051911)
- [cypermethrin co-treated with decamethrin co-treated with fenvalerate co-treated with cyhalothrin co-treated with Allethrins] affects the expression of PRM1 mRNA (PMID 33396045)
- [cypermethrin co-treated with decamethrin co-treated with fenvalerate co-treated with cyhalothrin co-treated with Allethrins] results in decreased expression of PRM1 mRNA (PMID 34896426)
- [cypermethrin co-treated with decamethrin co-treated with fenvalerate co-treated with cyhalothrin co-treated with Allethrins] affects the expression of PRM2 mRNA (PMID 34896426)
- [cypermethrin co-treated with decamethrin co-treated with fenvalerate co-treated with cyhalothrin co-treated with Allethrins] results in decreased expression of PRM2 mRNA (PMID 33396045)
- [cypermethrin co-treated with decamethrin co-treated with fenvalerate co-treated with cyhalothrin co-treated with Allethrins] results in decreased expression of PSMD2 protein (PMID 34896426)
- [cypermethrin co-treated with decamethrin co-treated with fenvalerate co-treated with cyhalothrin co-treated with Allethrins] results in decreased expression of PTDSS2 protein (PMID 34896426)
- [cypermethrin co-treated with decamethrin co-treated with fenvalerate co-treated with cyhalothrin co-treated with Allethrins] results in increased expression of PTGS1 protein (PMID 34896426)
- [cypermethrin co-treated with decamethrin co-treated with fenvalerate co-treated with cyhalothrin co-treated with Allethrins] results in decreased expression of PTPRS protein (PMID 34896426)
- [Allethrins co-treated with cyhalothrin co-treated with cypermethrin co-treated with decamethrin co-treated with fenvalerate] results in decreased expression of PYGO2 mRNA (PMID 33051911)
- [cypermethrin co-treated with decamethrin co-treated with fenvalerate co-treated with cyhalothrin co-treated with Allethrins] results in decreased expression of PYGO2 mRNA (PMID 33396045)
- [cypermethrin co-treated with decamethrin co-treated with fenvalerate co-treated with cyhalothrin co-treated with Allethrins] results in decreased expression of RAPGEF2 protein (PMID 34896426)
- [cypermethrin co-treated with decamethrin co-treated with fenvalerate co-treated with cyhalothrin co-treated with Allethrins] results in increased expression of RBCK1 protein (PMID 34896426)
- [cypermethrin co-treated with decamethrin co-treated with fenvalerate co-treated with cyhalothrin co-treated with Allethrins] results in decreased expression of RECQL protein (PMID 34896426)
- thymoquinone inhibits the reaction [cyhalothrin results in increased expression of RELA mRNA] (PMID 26645134)
- [cypermethrin co-treated with decamethrin co-treated with fenvalerate co-treated with cyhalothrin co-treated with Allethrins] results in decreased expression of REXO5 protein (PMID 34896426)
- [Allethrins co-treated with cyhalothrin co-treated with cypermethrin co-treated with decamethrin co-treated with fenvalerate] results in decreased expression of RHOX5 mRNA (PMID 33051911)
- [cypermethrin co-treated with decamethrin co-treated with fenvalerate co-treated with cyhalothrin co-treated with Allethrins] affects the expression of RHOX5 mRNA (PMID 34896426)
- [cypermethrin co-treated with decamethrin co-treated with fenvalerate co-treated with cyhalothrin co-treated with Allethrins] results in increased expression of RHOX5 mRNA (PMID 33396045)
- [cypermethrin co-treated with decamethrin co-treated with fenvalerate co-treated with cyhalothrin co-treated with Allethrins] results in decreased expression of RIMBP2 protein (PMID 34896426)
- [cypermethrin co-treated with decamethrin co-treated with fenvalerate co-treated with cyhalothrin co-treated with Allethrins] results in decreased expression of RIPOR2 protein (PMID 34896426)
- [cypermethrin co-treated with decamethrin co-treated with fenvalerate co-treated with cyhalothrin co-treated with Allethrins] results in decreased expression of RNF157 protein (PMID 34896426)
- [cypermethrin co-treated with decamethrin co-treated with fenvalerate co-treated with cyhalothrin co-treated with Allethrins] results in decreased expression of RNF2 protein (PMID 34896426)
- [cypermethrin co-treated with decamethrin co-treated with fenvalerate co-treated with cyhalothrin co-treated with Allethrins] results in decreased expression of RNF8 protein (PMID 34896426)
- [cypermethrin co-treated with decamethrin co-treated with fenvalerate co-treated with cyhalothrin co-treated with Allethrins] results in decreased expression of RTEL1 protein (PMID 34896426)
- [cypermethrin co-treated with decamethrin co-treated with fenvalerate co-treated with cyhalothrin co-treated with Allethrins] results in decreased expression of SART1 protein (PMID 34896426)
- [Allethrins co-treated with cyhalothrin co-treated with cypermethrin co-treated with decamethrin co-treated with fenvalerate] results in decreased expression of SCARB1 mRNA (PMID 33051911)
- [cypermethrin co-treated with decamethrin co-treated with fenvalerate co-treated with cyhalothrin co-treated with Allethrins] affects the expression of SCARB1 mRNA (PMID 34896426)
- [cypermethrin co-treated with decamethrin co-treated with fenvalerate co-treated with cyhalothrin co-treated with Allethrins] results in increased expression of SCARB1 mRNA (PMID 33396045)
- [fenvalerate co-treated with Allethrins co-treated with cypermethrin co-treated with decamethrin co-treated with cyhalothrin] results in increased expression of SCARB1 mRNA (PMID 36053783)
- [cypermethrin co-treated with decamethrin co-treated with fenvalerate co-treated with cyhalothrin co-treated with Allethrins] results in decreased expression of SCG2 protein (PMID 34896426)
- cyhalothrin affects the reaction [SCN10A protein results in increased transport of Sodium] (PMID 16051293)
- [cypermethrin co-treated with decamethrin co-treated with fenvalerate co-treated with cyhalothrin co-treated with Allethrins] results in decreased expression of SCN4B protein (PMID 34896426)
- [cypermethrin co-treated with decamethrin co-treated with fenvalerate co-treated with cyhalothrin co-treated with Allethrins] results in decreased expression of SCNN1A protein (PMID 34896426)
- [cypermethrin co-treated with decamethrin co-treated with fenvalerate co-treated with cyhalothrin co-treated with Allethrins] results in decreased expression of SEC16B protein (PMID 34896426)
- [cypermethrin co-treated with decamethrin co-treated with fenvalerate co-treated with cyhalothrin co-treated with Allethrins] results in decreased expression of SEMA6C protein (PMID 34896426)
- [cypermethrin co-treated with decamethrin co-treated with fenvalerate co-treated with cyhalothrin co-treated with Allethrins] results in decreased expression of SIDT2 protein (PMID 34896426)
- [Allethrins co-treated with cyhalothrin co-treated with cypermethrin co-treated with decamethrin co-treated with fenvalerate] results in decreased expression of SIRT1 mRNA (PMID 33051911)
- [cypermethrin co-treated with decamethrin co-treated with fenvalerate co-treated with cyhalothrin co-treated with Allethrins] affects the expression of SIRT1 mRNA (PMID 34896426)
- [cypermethrin co-treated with decamethrin co-treated with fenvalerate co-treated with cyhalothrin co-treated with Allethrins] results in increased expression of SIRT1 mRNA (PMID 33396045)
- [fenvalerate co-treated with Allethrins co-treated with cypermethrin co-treated with decamethrin co-treated with cyhalothrin] results in decreased expression of SIRT1 mRNA (PMID 36053783)
- [cypermethrin co-treated with decamethrin co-treated with fenvalerate co-treated with cyhalothrin co-treated with Allethrins] affects the expression of SLC12A1 protein (PMID 34896426)
- [cypermethrin co-treated with decamethrin co-treated with fenvalerate co-treated with cyhalothrin co-treated with Allethrins] results in decreased expression of SLC26A3 protein (PMID 34896426)
- [cypermethrin co-treated with decamethrin co-treated with fenvalerate co-treated with cyhalothrin co-treated with Allethrins] results in decreased expression of SLC38A5 protein (PMID 34896426)
- [cypermethrin co-treated with decamethrin co-treated with fenvalerate co-treated with cyhalothrin co-treated with Allethrins] results in decreased expression of SLC44A2 protein (PMID 34896426)
- [cypermethrin co-treated with decamethrin co-treated with fenvalerate co-treated with cyhalothrin co-treated with Allethrins] results in decreased expression of SLC4A4 protein (PMID 34896426)
- [cypermethrin co-treated with decamethrin co-treated with fenvalerate co-treated with cyhalothrin co-treated with Allethrins] results in decreased expression of SLC52A2 protein (PMID 34896426)
- [cypermethrin co-treated with decamethrin co-treated with fenvalerate co-treated with cyhalothrin co-treated with Allethrins] results in decreased expression of SLC9A4 protein (PMID 34896426)
- [cypermethrin co-treated with decamethrin co-treated with fenvalerate co-treated with cyhalothrin co-treated with Allethrins] results in decreased expression of SLFN13 protein (PMID 34896426)
- [cypermethrin co-treated with decamethrin co-treated with fenvalerate co-treated with cyhalothrin co-treated with Allethrins] results in decreased expression of SMARCAD1 protein (PMID 34896426)
- [cypermethrin co-treated with decamethrin co-treated with fenvalerate co-treated with cyhalothrin co-treated with Allethrins] results in decreased expression of SMC3 protein (PMID 34896426)
- [cypermethrin co-treated with decamethrin co-treated with fenvalerate co-treated with cyhalothrin co-treated with Allethrins] results in decreased expression of SNED1 protein (PMID 34896426)
- [cypermethrin co-treated with decamethrin co-treated with fenvalerate co-treated with cyhalothrin co-treated with Allethrins] results in decreased expression of SOBP protein (PMID 34896426)
- [Allethrins co-treated with cyhalothrin co-treated with cypermethrin co-treated with decamethrin co-treated with fenvalerate] results in increased expression of SOX9 mRNA (PMID 33051911)
- [cypermethrin co-treated with decamethrin co-treated with fenvalerate co-treated with cyhalothrin co-treated with Allethrins] affects the expression of SOX9 mRNA (PMID 33396045)
- [cypermethrin co-treated with decamethrin co-treated with fenvalerate co-treated with cyhalothrin co-treated with Allethrins] results in decreased expression of SOX9 mRNA (PMID 34896426)
- [fenvalerate co-treated with Allethrins co-treated with cypermethrin co-treated with decamethrin co-treated with cyhalothrin] results in decreased expression of SOX9 mRNA (PMID 36053783)
- [cypermethrin co-treated with decamethrin co-treated with fenvalerate co-treated with cyhalothrin co-treated with Allethrins] results in decreased expression of SPAG1 protein (PMID 34896426)
- [cypermethrin co-treated with decamethrin co-treated with fenvalerate co-treated with cyhalothrin co-treated with Allethrins] affects the expression of SREBF2 protein (PMID 34896426)
- [cypermethrin co-treated with decamethrin co-treated with fenvalerate co-treated with cyhalothrin co-treated with Allethrins] results in decreased expression of SSRP1 protein (PMID 34896426)
- [cypermethrin co-treated with decamethrin co-treated with fenvalerate co-treated with cyhalothrin co-treated with Allethrins] results in decreased expression of STAB2 protein (PMID 34896426)
- [Allethrins co-treated with cyhalothrin co-treated with cypermethrin co-treated with decamethrin co-treated with fenvalerate] affects the expression of STAR mRNA (PMID 33051911)
- [cypermethrin co-treated with decamethrin co-treated with fenvalerate co-treated with cyhalothrin co-treated with Allethrins] affects the expression of STAR mRNA (PMID 34896426)
- [cypermethrin co-treated with decamethrin co-treated with fenvalerate co-treated with cyhalothrin co-treated with Allethrins] results in increased expression of STAR mRNA (PMID 33396045)
- [fenvalerate co-treated with Allethrins co-treated with cypermethrin co-treated with decamethrin co-treated with cyhalothrin] results in increased expression of STAR mRNA (PMID 36053783)
- Taurine inhibits the reaction [cyhalothrin results in decreased expression of STAR mRNA] (PMID 29506456)
- Taurine inhibits the reaction [cyhalothrin results in decreased expression of STAR protein] (PMID 29506456)
- [cypermethrin co-treated with decamethrin co-treated with fenvalerate co-treated with cyhalothrin co-treated with Allethrins] results in decreased expression of STX12 protein (PMID 34896426)
- [cypermethrin co-treated with decamethrin co-treated with fenvalerate co-treated with cyhalothrin co-treated with Allethrins] results in decreased expression of SYNRG protein (PMID 34896426)
- [cypermethrin co-treated with decamethrin co-treated with fenvalerate co-treated with cyhalothrin co-treated with Allethrins] results in decreased expression of TAB2 protein (PMID 34896426)
- [cypermethrin co-treated with decamethrin co-treated with fenvalerate co-treated with cyhalothrin co-treated with Allethrins] results in decreased expression of TBC1D2 protein (PMID 34896426)
- [cypermethrin co-treated with decamethrin co-treated with fenvalerate co-treated with cyhalothrin co-treated with Allethrins] results in decreased expression of TBX5 protein (PMID 34896426)
- [Allethrins co-treated with cyhalothrin co-treated with cypermethrin co-treated with decamethrin co-treated with fenvalerate] results in decreased expression of TET1 mRNA (PMID 33051911)
- [cypermethrin co-treated with decamethrin co-treated with fenvalerate co-treated with cyhalothrin co-treated with Allethrins] affects the expression of TET1 mRNA (PMID 34896426)
- [cypermethrin co-treated with decamethrin co-treated with fenvalerate co-treated with cyhalothrin co-treated with Allethrins] results in increased expression of TET1 mRNA (PMID 33396045)
- [cypermethrin co-treated with decamethrin co-treated with fenvalerate co-treated with cyhalothrin co-treated with Allethrins] results in decreased expression of TEX14 protein (PMID 34896426)
- [Allethrins co-treated with cyhalothrin co-treated with cypermethrin co-treated with decamethrin co-treated with fenvalerate] results in decreased expression of TGFB1 mRNA (PMID 33051911)
- [cypermethrin co-treated with decamethrin co-treated with fenvalerate co-treated with cyhalothrin co-treated with Allethrins] affects the expression of TGFB1 mRNA (PMID 34896426)
- [cypermethrin co-treated with decamethrin co-treated with fenvalerate co-treated with cyhalothrin co-treated with Allethrins] results in decreased expression of TGFB1 protein (PMID 34896426)
- [cypermethrin co-treated with decamethrin co-treated with fenvalerate co-treated with cyhalothrin co-treated with Allethrins] results in increased expression of TGFB1 mRNA (PMID 33396045)
- [fenvalerate co-treated with Allethrins co-treated with cypermethrin co-treated with decamethrin co-treated with cyhalothrin] results in decreased expression of TGFB2 mRNA (PMID 36053783)
- [cypermethrin co-treated with decamethrin co-treated with fenvalerate co-treated with cyhalothrin co-treated with Allethrins] results in decreased expression of TGM1 protein (PMID 34896426)
- [cypermethrin co-treated with decamethrin co-treated with fenvalerate co-treated with cyhalothrin co-treated with Allethrins] results in increased expression of TGOLN2 protein (PMID 34896426)
- [Allethrins co-treated with cyhalothrin co-treated with cypermethrin co-treated with decamethrin co-treated with fenvalerate] results in decreased expression of THY1 mRNA (PMID 33051911)
- [cypermethrin co-treated with decamethrin co-treated with fenvalerate co-treated with cyhalothrin co-treated with Allethrins] results in decreased expression of THY1 mRNA (PMID 33396045)
- [cypermethrin co-treated with decamethrin co-treated with fenvalerate co-treated with cyhalothrin co-treated with Allethrins] results in decreased expression of TIGD5 protein (PMID 34896426)
- thymoquinone inhibits the reaction [cyhalothrin results in increased expression of TNF mRNA] (PMID 26645134)
- thymoquinone inhibits the reaction [cyhalothrin results in increased expression of TNF protein] (PMID 26645134)
- [Allethrins co-treated with cyhalothrin co-treated with cypermethrin co-treated with decamethrin co-treated with fenvalerate] results in decreased expression of TNP1 mRNA (PMID 33051911)
- [cypermethrin co-treated with decamethrin co-treated with fenvalerate co-treated with cyhalothrin co-treated with Allethrins] results in decreased expression of TNP1 mRNA (PMID 33396045)
- [Allethrins co-treated with cyhalothrin co-treated with cypermethrin co-treated with decamethrin co-treated with fenvalerate] affects the expression of TNP2 mRNA (PMID 33051911)
- [cypermethrin co-treated with decamethrin co-treated with fenvalerate co-treated with cyhalothrin co-treated with Allethrins] affects the expression of TNP2 mRNA (PMID 34896426)
- [cypermethrin co-treated with decamethrin co-treated with fenvalerate co-treated with cyhalothrin co-treated with Allethrins] results in decreased expression of TNP2 mRNA (PMID 33396045)
- [Allethrins co-treated with cyhalothrin co-treated with cypermethrin co-treated with decamethrin co-treated with fenvalerate] affects the expression of TRDMT1 mRNA (PMID 33051911)
- [cypermethrin co-treated with decamethrin co-treated with fenvalerate co-treated with cyhalothrin co-treated with Allethrins] affects the expression of TRDMT1 mRNA (PMID 34896426)
- [cypermethrin co-treated with decamethrin co-treated with fenvalerate co-treated with cyhalothrin co-treated with Allethrins] results in decreased expression of TRDMT1 mRNA (PMID 33396045)
- [fenvalerate co-treated with Allethrins co-treated with cypermethrin co-treated with decamethrin co-treated with cyhalothrin] results in decreased expression of TRDMT1 mRNA (PMID 36053783)
- [cypermethrin co-treated with decamethrin co-treated with fenvalerate co-treated with cyhalothrin co-treated with Allethrins] results in decreased expression of TRIM35 protein (PMID 34896426)
- [cypermethrin co-treated with decamethrin co-treated with fenvalerate co-treated with cyhalothrin co-treated with Allethrins] results in decreased expression of TRPA1 protein (PMID 34896426)
- [cypermethrin co-treated with decamethrin co-treated with fenvalerate co-treated with cyhalothrin co-treated with Allethrins] results in decreased expression of TRPC1 protein (PMID 34896426)
- [cypermethrin co-treated with decamethrin co-treated with fenvalerate co-treated with cyhalothrin co-treated with Allethrins] results in decreased expression of TRPC3 protein (PMID 34896426)
- [cypermethrin co-treated with decamethrin co-treated with fenvalerate co-treated with cyhalothrin co-treated with Allethrins] results in decreased expression of TRPC4 protein (PMID 34896426)
- [cypermethrin co-treated with decamethrin co-treated with fenvalerate co-treated with cyhalothrin co-treated with Allethrins] results in increased expression of TRPM2 mRNA (PMID 33396045, 34896426)
- [cypermethrin co-treated with decamethrin co-treated with fenvalerate co-treated with cyhalothrin co-treated with Allethrins] results in increased expression of TSHB protein (PMID 34896426)
- [Allethrins co-treated with cyhalothrin co-treated with cypermethrin co-treated with decamethrin co-treated with fenvalerate] affects the expression of TSPO mRNA (PMID 33051911)
- [cypermethrin co-treated with decamethrin co-treated with fenvalerate co-treated with cyhalothrin co-treated with Allethrins] affects the expression of TSPO mRNA (PMID 34896426)
- [cypermethrin co-treated with decamethrin co-treated with fenvalerate co-treated with cyhalothrin co-treated with Allethrins] results in increased expression of TSPO mRNA (PMID 33396045)
- [fenvalerate co-treated with Allethrins co-treated with cypermethrin co-treated with decamethrin co-treated with cyhalothrin] results in decreased expression of TSPO mRNA (PMID 36053783)
- [cypermethrin co-treated with decamethrin co-treated with fenvalerate co-treated with cyhalothrin co-treated with Allethrins] results in decreased expression of UNC13B protein (PMID 34896426)
- [cypermethrin co-treated with decamethrin co-treated with fenvalerate co-treated with cyhalothrin co-treated with Allethrins] results in decreased expression of UNC5D protein (PMID 34896426)
- [cypermethrin co-treated with decamethrin co-treated with fenvalerate co-treated with cyhalothrin co-treated with Allethrins] results in decreased expression of USP4 protein (PMID 34896426)
- [cypermethrin co-treated with decamethrin co-treated with fenvalerate co-treated with cyhalothrin co-treated with Allethrins] results in decreased expression of VAV1 protein (PMID 34896426)
- [cypermethrin co-treated with decamethrin co-treated with fenvalerate co-treated with cyhalothrin co-treated with Allethrins] results in decreased expression of VEPH1 protein (PMID 34896426)
- [Allethrins co-treated with cyhalothrin co-treated with cypermethrin co-treated with decamethrin co-treated with fenvalerate] affects the expression of VIM mRNA (PMID 33051911)
- [cypermethrin co-treated with decamethrin co-treated with fenvalerate co-treated with cyhalothrin co-treated with Allethrins] results in decreased expression of VIM mRNA (PMID 34896426)
- [cypermethrin co-treated with decamethrin co-treated with fenvalerate co-treated with cyhalothrin co-treated with Allethrins] results in increased expression of VIM mRNA (PMID 33396045)
- [cypermethrin co-treated with decamethrin co-treated with fenvalerate co-treated with cyhalothrin co-treated with Allethrins] results in decreased expression of WASHC2 protein (PMID 34896426)
- [cypermethrin co-treated with decamethrin co-treated with fenvalerate co-treated with cyhalothrin co-treated with Allethrins] results in decreased expression of WDR26 protein (PMID 34896426)
- [cypermethrin co-treated with decamethrin co-treated with fenvalerate co-treated with cyhalothrin co-treated with Allethrins] results in decreased expression of WDR81 protein (PMID 34896426)
- [cypermethrin co-treated with decamethrin co-treated with fenvalerate co-treated with cyhalothrin co-treated with Allethrins] results in decreased expression of WNT1 mRNA (PMID 33396045)
- [Allethrins co-treated with cyhalothrin co-treated with cypermethrin co-treated with decamethrin co-treated with fenvalerate] results in increased expression of WNT4 mRNA (PMID 33051911)
- [cypermethrin co-treated with decamethrin co-treated with fenvalerate co-treated with cyhalothrin co-treated with Allethrins] results in increased expression of WNT4 mRNA (PMID 33396045)
- [cypermethrin co-treated with decamethrin co-treated with fenvalerate co-treated with cyhalothrin co-treated with Allethrins] results in decreased expression of WT1 mRNA (PMID 34896426)
- [fenvalerate co-treated with Allethrins co-treated with cypermethrin co-treated with decamethrin co-treated with cyhalothrin] results in increased expression of WT1 mRNA (PMID 36053783)
- [Allethrins co-treated with cyhalothrin co-treated with cypermethrin co-treated with decamethrin co-treated with fenvalerate] results in decreased expression of YBX2 mRNA (PMID 33051911)
- [cypermethrin co-treated with decamethrin co-treated with fenvalerate co-treated with cyhalothrin co-treated with Allethrins] affects the expression of YBX2 mRNA (PMID 33396045, 34896426)
- [fenvalerate co-treated with Allethrins co-treated with cypermethrin co-treated with decamethrin co-treated with cyhalothrin] results in decreased expression of YBX2 mRNA (PMID 36053783)
- [Allethrins co-treated with cyhalothrin co-treated with cypermethrin co-treated with decamethrin co-treated with fenvalerate] affects the expression of ZBTB16 mRNA (PMID 33051911)
- [cypermethrin co-treated with decamethrin co-treated with fenvalerate co-treated with cyhalothrin co-treated with Allethrins] results in increased expression of ZBTB16 mRNA (PMID 33396045)
- [cypermethrin co-treated with decamethrin co-treated with fenvalerate co-treated with cyhalothrin co-treated with Allethrins] results in decreased expression of ZNF148 protein (PMID 34896426)
- [cypermethrin co-treated with decamethrin co-treated with fenvalerate co-treated with cyhalothrin co-treated with Allethrins] results in decreased expression of ZNF335 protein (PMID 34896426)

Effects on cell and tissue processes:
- cyhalothrin results in decreased 3beta-hydroxysteroid dehydrogenase activity, in Ovary (PMID 29506456)
- cyhalothrin results in increased 3beta-hydroxysteroid dehydrogenase activity, in Adrenal Glands (PMID 29506456)
- [cypermethrin co-treated with decamethrin co-treated with fenvalerate co-treated with cyhalothrin co-treated with Allethrins] results in decreased 3beta-hydroxysteroid dehydrogenase activity, in Testis (PMID 33396045, 34896426)
- [fenvalerate co-treated with Allethrins co-treated with cypermethrin co-treated with decamethrin co-treated with cyhalothrin] results in decreased 3beta-hydroxysteroid dehydrogenase activity, in Testis (PMID 36053783)
- [cypermethrin co-treated with decamethrin co-treated with fenvalerate co-treated with cyhalothrin co-treated with Allethrins] results in decreased acrosome reaction, in Spermatozoa (PMID 33396045)
- [cypermethrin co-treated with decamethrin co-treated with fenvalerate co-treated with cyhalothrin co-treated with Allethrins] results in decreased acrosome reaction, in Acrosome (PMID 34896426)
- cyhalothrin results in increased adenosine catabolic process, in Blood Platelets, Cell Membrane, Extracellular Space (PMID 31421116)
- cyhalothrin results in increased adenosine catabolic process, in Liver, Cell Membrane, Extracellular Space (PMID 31421116)
- [cyhalothrin results in increased adenosine catabolic process] which results in decreased amination of Adenosine, in Blood Platelets, Cell Membrane, Extracellular Space (PMID 31421116)
- [cyhalothrin results in increased adenosine catabolic process] which results in decreased amination of Adenosine, in Liver, Cell Membrane, Extracellular Space (PMID 31421116)
- [[cyhalothrin results in increased adenosine catabolic process] which results in decreased amination of Adenosine] which results in increased chemical synthesis of Inosine, in Blood Platelets, Cell Membrane, Extracellular Space (PMID 31421116)
- [[cyhalothrin results in increased adenosine catabolic process] which results in decreased amination of Adenosine] which results in increased chemical synthesis of Inosine, in Liver, Cell Membrane, Extracellular Space (PMID 31421116)
- [cypermethrin co-treated with decamethrin co-treated with fenvalerate co-treated with cyhalothrin co-treated with Allethrins] affects alkaline phosphatase activity, in Serum (PMID 35678313)
- [cypermethrin co-treated with decamethrin co-treated with fenvalerate co-treated with cyhalothrin co-treated with Allethrins] results in increased alkaline phosphatase activity, in Serum (PMID 33396045)
- cyhalothrin results in increased AMP catabolic process, in Blood Platelets, Cell Membrane, Extracellular Space (PMID 31421116)
- cyhalothrin results in increased AMP catabolic process, in Liver, Cell Membrane, Extracellular Space (PMID 31421116)
- [cyhalothrin results in increased AMP catabolic process] which results in increased hydrolysis of Adenosine Monophosphate, in Blood Platelets, Cell Membrane, Extracellular Space (PMID 31421116)
